Reaction: H2O + D-Tryptophanamide <-> NH3 + D-Tryptophan (SABIO-RK)
MetaNetX Reaction: MNXR131570

Ochrobactrum anthropi: In linear amides (EC 3.5.1), daaA (Q9LCC8). Source: Gene cloning, nucleotide sequencing, and purification and characterization of the D-stereospecific amino-acid amidase from Ochrobactrum anthropi SV3 (PMID 10727942).
  - H2O + D-Tryptophanamide => NH3 + D-Tryptophan; recombinant; pH 8, 30 °C; Km(D-Tryptophanamide) 0.00048 M, Vmax 0.005383 mol s^-1 g^-1